8-Anilino-1-naphthalene sulfonic acid
KEGG compound C11326
Also called: 1-Anilino-8-naphthalenesulfonate; ANS

## Properties
Formula: C16H13NO3S
Exact mass: 299.0616
Mol weight: 299.35

## Cross-references
CAS: 82-76-8
PubChem: 13501
PDB-CCD: 2AN[PDBj]
NIKKAJI: J4.618C
